Organism: Homo sapiens

Regulation collected from pathway and interaction resources:
- ATM (Serine-protein kinase ATM) acts on [this gene product] [SPIKE; PMID 17525332]
- Signalling regulators without a cited paper, each acts on [this gene product]: CDK2 [HPRD, PhosphoSite, iPTMnet]; CHEK1 [PhosphoSite, iPTMnet]
- AR (Androgen receptor) regulates transcription of [this gene product] [HTRIdb; PMID 20610535]
- FOXP3 (Forkhead box protein P3) regulates transcription of [this gene product] [HTRIdb; PMID 20554955]
- Phosphorylation at Thr1227 by CHEK1 [PhosphoSite]
- Phosphorylation at Ser2471 by CDK2 [PhosphoSite]
- Phosphorylation at Thr2472 by CDK2 [HPRD, PhosphoSite]
- Binding partners, no direction known: CHD8 [HINT, Lit-BM-17; PMID 20453063, 24705355]

Intercellular roles and location: intracellular
NetPath pathways: Wnt

Target: CHD7
Identifier: Q9P2D1
Protein name: ATP-dependent chromatin remodeler CHD7